Organism: Gallus gallus

Steps in order:

(1) Formation of Pol zeta complex
REV3L (Unknown) + MAD2L2 -> Pol zeta complex
Compartment: nucleoplasm
The REV3L and MAD2L2 (REV7) proteins combine to form the Pol zeta complex, an important DNA polymerase taking part in Translesion DNA synthesis (TLS) (Diaz et al. 2001; Nojima et al. 2005; Okada et al. 2005).
Where:
  Pol zeta complex = complex of REV3L (Unknown), MAD2L2
PMID: 16357182, 11205333, 15988022
Leads to: step 2

(2) Binding of Pol zeta complex to a DNA template containing lesions
Pol zeta complex + damaged DNA substrate -> Pol zeta-damaged DNA complex
Compartment: nucleoplasm
Nucleoplasmic polymerase zeta complex binds to the damaged DNA template (Diaz et al. 2001; Nojima et al. 2005; Okada et al. 2005).
Where:
  Pol zeta-damaged DNA complex = complex of Pol zeta complex, damaged DNA substrate
PMID: 16357182, 11205333, 15988022
Leads to: step 3

(3) Elongation by Pol zeta complex
dNTP + Pol zeta-damaged DNA complex -> Elongated DNA template with bypassed lesion + Pol zeta complex
Compartment: nucleoplasm
Catalyst: Pol zeta complex, DNA polymerase activity (active unit: REV3L (Unknown))
Polymerase activity of Pol zeta is attributed to its REV3L subunit. REV7 is also a part of Pol zeta complex although its function is not yet identified. Pol zeta bypasses the lesion and restores DNA replication. The reaction takes place in the nucleus ((Diaz et al. 2001; Nojima et al. 2005; Okada et al. 2005).
Where:
  dNTP = 2'-deoxyribonucleoside triphosphate
PMID: 16357182, 11205333, 15988022

Members (2): MAD2L2, Unknown

These steps make up the pathway: Translesion synthesis by Pol zeta
Reactome R-GGA-353473; GO: translesion synthesis (GO:0019985)

Part of: Translesion synthesis by DNA polymerases bypassing lesion on DNA template

Pol zeta is a heterodimer of REV3L and MAD2L2 (REV7) proteins. Its polymerase activity can bypass pyrimidine dimers and other adducts in DNA (Diaz et al. 2001; Nojima et al. 2005; Okada et al. 2005).
PMID: 16357182, 11205333, 15988022